Type: small molecule
Organism: Homo sapiens

Targets:
- [this small molecule] up-regulates the quantity of 3-oxopalmitoyl-CoA (small molecule) as its precursor. PMID 29551309

Regulator: (S)-3-hydroxypalmitoyl-CoA
Identifier: CHEBI:27402